Pathway figure: Schematic representation of intercellular signaling associated with the PAM process as specified by researchers at the University of Freiburg (; )
Paper: Low-Dose Radiation and Genotoxic Chemicals Can Protect Against Stochastic Biological Effects. Bobby R. Scott, et al. Nonlinearity Biol Toxicol Med. 2004 Jul;2(3):185-211. PMC2657487, FIGURE 1
Automatic matches of the figure's words to Homo sapiens gene names (unchecked): TGFB2, TGFB3, TGFB1

Caption: Schematic representation of intercellular signaling associated with the PAM process as specified by researchers at the University of Freiburg (; ). The signaling indicated here is for the HOCl/hydroxyl radical signaling pathway, which is one of two signaling pathways. The other NO/peroxynitrite pathway is less complicated () and is not presented. The figure is explained in the text.
